A drug

## Properties
- Formula: C14H18As2N2O6
- Exact mass: 459.9597
- Mol weight: 460.15

## Efficacy
- Antiprotozoal

The drug described above: Difetarsone (INN)
KEGG drug D07357

## Classification
- Anatomical Therapeutic Chemical (ATC) classification > P ANTIPARASITIC PRODUCTS, INSECTICIDES AND REPELLENTS > P01 ANTIPROTOZOALS > P01A AGENTS AGAINST AMOEBIASIS AND OTHER PROTOZOAL DISEASES > P01AR Arsenic compounds > P01AR02 Difetarsone
- Antimicrobials > Antiparasitics > Agents against Amebiasis and other antiprotozoals > Arsenic compounds

## Comment
- Arsenic compound
- ATC code: P01AR02

## Cross-references
- CAS: 3639-19-8
- PubChem: 51091694
- NIKKAJI: J8.196E
